MNXR161136: Phospholipid: diacylglycerol acyltransferase (20:5(5Z,8Z,11Z,14Z,17Z)/20:5(5Z,8Z,11Z,14Z,17Z)/18:3(6Z,9Z,12Z))

Reaction: 1,2-Diacyl-sn-glycerol(20:5(5Z,8Z,11Z,14Z,17Z)/20:5(5Z,8Z,11Z,14Z,17Z)) + Phosphatidylcholine(18:2(9Z,12Z)/18:3(6Z,9Z,12Z)) = 1-18:2(9Z,12Z)-2-lysophosphatidylcholine + Triacylglycerol (20:5(5Z,8Z,11Z,14Z,17Z)/20:5(5Z,8Z,11Z,14Z,17Z)/18:3(6Z,9Z,12Z))
Not balanced or not checked.
Compounds:
- 1,2-Diacyl-sn-glycerol(20:5(5Z,8Z,11Z,14Z,17Z)/20:5(5Z,8Z,11Z,14Z,17Z)) (MNXM1091561; biggM:12dgr205n3)
- Phosphatidylcholine(18:2(9Z,12Z)/18:3(6Z,9Z,12Z)) (MNXM1093784; biggM:pc182n6183n6)
- 1-18:2(9Z,12Z)-2-lysophosphatidylcholine (MNXM1091653; biggM:1agpc182)
- Triacylglycerol (20:5(5Z,8Z,11Z,14Z,17Z)/20:5(5Z,8Z,11Z,14Z,17Z)/18:3(6Z,9Z,12Z)) (MNXM1094230; biggM:tag205n3205n3183n6)

The same reaction in each source database:
- BiGG PLDAGAT_EPA_EPA_GLNA_PC_5_c (Phospholipid: diacylglycerol acyltransferase (20:5(5Z,8Z,11Z,14Z,17Z)/20:5(5Z,8Z,11Z,14Z,17Z)/18:3(6Z,9Z,12Z))): 1-18:2(9Z,12Z)-2-lysophosphatidylcholine + Triacylglycerol (20:5(5Z,8Z,11Z,14Z,17Z)/20:5(5Z,8Z,11Z,14Z,17Z)/18:3(6Z,9Z,12Z)) = 1,2-Diacyl-sn-glycerol(20:5(5Z,8Z,11Z,14Z,17Z)/20:5(5Z,8Z,11Z,14Z,17Z)) + Phosphatidylcholine(18:2(9Z,12Z)/18:3(6Z,9Z,12Z))
